Curated chemical-gene interactions, Comparative Toxicogenomics Database
Organism: Drosophila melanogaster

Interactions in context:
- MDR49 mRNA results in increased susceptibility to the compound (PMID 28803989)
- MDR65 mRNA results in decreased susceptibility to the compound (PMID 28803989)

Compound: Parathion (MeSH D010278)
